Organism: Salmonella agona (strain SL483)

Sub-pathway: L-asparagine from L-aspartate (ammonia route)
Step 1 of 1: Aspartate--ammonia ligase, gene asnA (SeAg_B4104), UniProt B5EZ10, EC 6.3.1.1
  L-aspartate + NH4(+) + ATP = L-asparagine + AMP + diphosphate + H(+) [RHEA:11372]
  Location: Cytoplasm
  Evidence for the pathway: by sequence model

Pathway: L-asparagine biosynthesis (amino-acid biosynthesis) in Salmonella agona (strain SL483).
